Kinetic measurements of one enzymatic reaction
Ovis aries: L-iditol 2-dehydrogenase (EC 1.1.1.14), SORD (P07846). Source: Substrate specificity of sheep liver sorbitol dehydrogenase (PMID 9461546).
  forward direction; tissue liver; pH 7.4, 23.5 °C; concentration(NAD+) 0.001 M, concentration(D-Arabitol) 0.052 to 1.3 M, Km(D-Arabitol) 0.26 M, kcat/Km(D-Arabitol) 130 M^-1 s^-1, kcat 0.033 s^-1
  forward direction; tissue liver; pH 9.9, 23.5 °C; concentration(NAD+) 0.001 M, kcat/Km(D-Arabitol) 260 M^-1 s^-1, kcat 0.05 s^-1, Km(D-Arabitol) 0.19 M, concentration(D-Arabitol) 0.038 to 0.95 M

Reaction: NAD+ + D-Arabitol <-> NADH + H+ + D-Ribulose (SABIO-RK)